Reaction: a 5'-phospho-[DNA] + H(+) + ADP = ATP + a 5'-dephospho-[DNA]
Mass and charge balanced.
Compounds:
- a 5'-phospho-[DNA] (MNXM14929; metacycM:5-Phospho-DNA), C5H7O9P2*2, charge -3, SMILES [*]OP(=O)([O-])O[C@H]1C[C@H]([*])O[C@@H]1COP(=O)([O-])[O-]
- H(+) (MNXM1; mnx:PROTON), H, charge 1, SMILES [H+]
- ADP (MNXM40333; chebi:456216), C10H12N5O10P2, charge -3, SMILES NC1=NC=NC2=C1N=CN2[C@@H]1O[C@H](COP(=O)([O-])OP(=O)([O-])[O-])[C@@H](O)[C@H]1O
- ATP (MNXM3; chebi:30616), C10H12N5O13P3, charge -4, SMILES NC1=NC=NC2=C1N=CN2[C@@H]1O[C@H](COP(=O)([O-])OP(=O)([O-])OP(=O)([O-])[O-])[C@@H](O)[C@H]1O
- a 5'-dephospho-[DNA] (MNXM729142; metacycM:5-Dephospho-DNA), C5H8O6P*2, charge -1, SMILES [*]OP(=O)([O-])O[C@H]1C[C@H]([*])O[C@@H]1CO

The same reaction in each source database:
- MetaCyc: a 5'-dephospho-[DNA] + ATP = a 5'-phospho-[DNA] + ADP + H+

Names: polynucleotide 5'-hydroxyl-kinase
EC numbers: 2.7.1.78 (polynucleotide 5'-hydroxyl-kinase)
Source identifiers: MetaCyc POLYNUCLEOTIDE-5-HYDROXYL-KINASE-RXN
MetaNetX MNXR116141
